# PDGFR

Organism: Rattus norvegicus
Source: iPTMnet
Note: the organism is that of the substrates

Substrates (phosphorylation sites) (1):
- Sh2b1 (SH2B adaptor protein 1): Y439 (UniProt); PMID 12551917
